MTOR signaling pathway and Rapalog therapeutic mechanisms
The Role of mTOR Inhibitors in Hematologic Disease: From Bench to Bedside. Yimei Feng, et al. Front Oncol. 2020;10:611690. PMC7821787, F1

The mTOR signaling pathway and Rapalog therapeutic mechanisms. mTOR modulates a variety of cellular activities through mTORC1 and mTORC2. MTOR can respond to extracellular stimuli, such as cytokines, growth factors and DNA stress, which mainly regulate cell growth, cell cycle, and other physiological activities through PI3K/Akt/mTOR pathway. Normally, TSC1/TSC2 forms a dimer complex, which is an inhibitor of small GTPase Rheb, and Rheb is a necessary stimulating protein for mTOR activation. Hence the mTORC1 activity is critically inhibited by TSC1/TSC2 complex. When Akt is activated, it can phosphorylate ser939 and thr1462 of TSC2 and inhibit the formation of TSC1/TSC2 complex, thus relieving the inhibition of Rheb, then activated Rheb sensitized mTOR function. Additionally, PI3K activates the ribosome to increase mTORC2 reaction. In a word, PI3K promotes the mTOR activates. Another important pathway of mTOR is regulated by AMPK. Firstly, AMPK directly phosphorylates Raptor to inhibit mTORC1 activity. Raptor is the downstream molecule of AMPK, and TSC2 is not involved in this process. Secondly, AMPK can also activate TSC1/TSC2 complex and inhibit mTORC1 activity as described above. Therefore, unlike the PI3K, AMPK restrains the mTOR function. Rapalogs can combine the FKBP12 and inhibit the kinase activity of mTORC1 and mTORC2, ultimately regulate various biological functions of cells, that is the mechanism of mTOR inhibitors. Arrows indicate activation and bars represent inhibition.

Text mining of the figure suggests these Homo sapiens genes: PTEN, TSC2, TSC1, RHEB, MTOR, DEPTOR, RICTOR
Text mining of the figure suggests these Mus musculus genes: Pten, Tsc2, Tsc1, Rheb, Mtor, Deptor, Rictor
